MNXR111944: R08399

Reaction: (2E)-geranyl diphosphate = (R)-(+)-citronellal
Not balanced or not checked.
Compounds:
- (2E)-geranyl diphosphate (MNXM100; chebi:58057), C10H17O7P2, charge -3, SMILES CC(C)=CCC/C(C)=C/COP(=O)([O-])OP(=O)([O-])[O-]
- (R)-(+)-citronellal (MNXM5387; chebi:299), C10H18O, charge 0, SMILES CC(C)=CCC[C@@H](C)CC=O

The same reaction in each source database:
- KEGG R08399: Geranyl diphosphate <=> (R)-(+)-Citronellal
- ModelSEED rxn11909 (R08399): Geranyldiphosphate = (R)-(+)-Citronellal
